EC 2.1.1.207: tRNA (cytidine34-2'-O)-methyltransferase (BRENDA)
Reaction: S-adenosyl-L-methionine + 5-carboxymethylaminomethyluridine34 in tRNALeu = S-adenosyl-L-homocysteine + 5-carboxymethylaminomethyl-2'-O-methyluridine34 in tRNALeu
Class: Transferases > Transferring one-carbon groups > Methyltransferases
Synonyms: C/U34 2-O-methyltransferase, methyltransferase yibK, Trml, tRNA (cytidine34/5-carboxymethylaminomethyluridine34'-O)-methyltransferase, tRNA (Um34/Cm34) methyltransferase, tRNA methyltransferase L, YibK

Protein in Escherichia coli: trmL (P0AGJ7) [Benitez-Paez 2010, Zhou 2015, Aubee 2017]; studied in [Armengod 2012]; gene trmL [Liu 2013]
Natural substrates and products in Escherichia coli: S-adenosyl-L-methionine + 5-carboxymethylaminomethyluridine34 in tRNALeu -> S-adenosyl-L-homocysteine + 5-carboxymethylaminomethyl-2'-O-methyluridine34 in tRNALeu (the enzyme methylates the ribose at the nucleotide 34 wobble position in the two leucyl isoacceptors tRNALeu(CmAA) and tRNALeu(cmnm5UmAA)) [Benitez-Paez 2010]; S-adenosyl-L-methionine + cytidine34 in tRNA -> S-adenosyl-L-homocysteine + 2'-O-methylcytidine34 in tRNA (the enzyme methylates the ribose at the nucleotide 34 wobble position in the two leucyl isoacceptors tRNALeu(CmAA) and tRNALeu(cmnm5UmAA)) [Benitez-Paez 2010]; S-adenosyl-L-methionine + 5-carboxymethylaminomethyluridine34 in tRNA -> S-adenosyl-L-homocysteine + 5-carboxymethylaminomethyl-2'-O-methyluridine34 in tRNA (TrmL catalyzes the methyl transfer from SAM to the 2'-OH of the wobble nucleotide in tRNALeu cmnm5UmAA, which decodes codons UUA and UUG in the Phe/Leu mixed box, and tRNALeu CmAA, which reads the UUG codon included in the Leu family box; product: o.e. tRNALeucmnm5UmAA) [Armengod 2012]; S-adenosyl-L-methionine + cytidine34 in tRNALeuCAA -> S-adenosyl-L-homocysteine + 2'-O-methylcytidine34 in tRNALeuCAA [Zhou 2015]; S-adenosyl-L-methionine + cytidine34 in tRNALeuUAA -> S-adenosyl-L-homocysteine + 2'-O-methylcytidine34 in tRNALeuUAA [Zhou 2015]; S-adenosyl-L-methionine + 5-carboxymethylaminomethyluridine34 in tRNALeu -> S-adenosyl-L-homocysteine + 5-carboxymethylaminomethyl-2'-O-methyluridine34 in tRNALeu [Aubee 2017]; S-adenosyl-L-methionine + cytidine34 in tRNA -> S-adenosyl-L-homocysteine + 2'-O-methylcytidine34 in tRNA [Aubee 2017]
Substrates and products in Escherichia coli: S-adenosyl-L-methionine + cytidine34 in tRNA -> S-adenosyl-L-homocysteine + 2'-O-methylcytidine34 in tRNA (the enzyme methylates the ribose at the nucleotide 34 wobble position in the two leucyl isoacceptors tRNALeu(CmAA) and tRNALeu(cmnm5UmAA). No methylation of fully synthetic in vitro transcrips of tRNA(CAA), lacking all natural modifications present in in vivo transcripts. The motifs in tRNALeu required for YibK recognition and catalysis include the N6-(isopentenyl)-2-methylthioadenosine (ms2i6A) at position 37 and a pyridine at position 34. It has a clear preference for adenosine at position 35) [Benitez-Paez 2010]; in addition to a pyrimidine at position 34, the enzyme requires the presence of N6-(isopentenyl)-2-methylthioadenosine (ms2i6A) at position 37 as a positive identity determinant. Modification i6A, produced by MiaA, is enough to promote recognition of the substrate tRNAs by TrmL. Recognition of an amber codon by the supP suppressor, which is a mutant tRNALeu CmAA carrying the A35U change in the anticodon, is impaired if the suppressor lacks the 2'-O-methylation at the wobble position [Armengod 2012]; S-adenosyl-L-methionine + 5-carboxymethylaminomethyluridine34 in tRNA -> S-adenosyl-L-homocysteine + 5-carboxymethylaminomethyl-2'-O-methyluridine34 in tRNA (TrmL catalyzes the methyl transfer from SAM to the 2'-OH of the wobble nucleotide in tRNALeu cmnm5UmAA, which decodes codons UUA and UUG in the Phe/Leu mixed box, and tRNALeu CmAA, which reads the UUG codon included in the Leu family box. The wobble nucleoside in tRNALeu cmnm5UmAA and tRNALeuCmAA is not thiolated. Nevertheless methylation of the 2'-hydroxyl group favors the C3'-endo ribose conformation for all nucleosides, although the effect is more marked with pyrimidines; product: o.e. tRNALeucmnm5UmAA) [Armengod 2012]; the enzyme TrmL can independently catalyze the methyl transfer from S-adenosyl-L-methionine to tRNALeuCAA and tRNALeuUAA isoacceptors without the involvement of other tRNA-binding proteins. EcTrmL alone can efficiently methylate both tRNALeuCAA and tRNALeuUAA isoacceptors by using in vivo-purified tRNA substrates with certain modifications, but not unmodified tRNALeu [Liu 2013]; S-adenosyl-L-methionine + cytidine34 in tRNALeuCAA -> S-adenosyl-L-homocysteine + 2'-O-methylcytidine34 in tRNALeuCAA [Liu 2013]; S-adenosyl-L-methionine + cytidine34 in tRNALeuUAA -> S-adenosyl-L-homocysteine + 2'-O-methylcytidine34 in tRNALeuUAA [Liu 2013]
Substrates and products in Escherichia coli: anticodon stem-loop minihelices with an extension of 2 base pairs are the minimal substrate for EcTrmL methylation. A35 is a key residue for TrmL recognition, while A36-A37-A38 are important either via direct interaction with TrmL or due to the necessity for prior isopentenylation (i6) at A37. In addition, TrmL only methylates pyrimidines but not purine residues at the wobble position, and the 20-O-methylation relies on prior N6-isopentenyladenosine modification at position 37. tRNALeuCAA and tRNALeuUAA isoacceptors are the only two RNA substrates of TrmL. i6A37 is sufficient to restore 20-O-methylation at C34 of EctRNALeuCAA transcripts in vitro. TrmL activity is sensitive to the modified base at position 37, a defect in synthesis of ms2i6A37 at position 37, leads to the loss of 20-O-methylation at C/U 34 at tRNALeuCAA and tRNALeuUAA isoacceptors.16 The isopentenyl modification at position 37 of transcribed tRNALeu is sufficient to recruit TrmL for methylation of nucleotides C34/U34. Although the affinity of i6A-Ts-tRNALeu CAA to EcTrmL is lower than for wild-type EctRNALeuCAA, the i6A modification has a consequent effect on the binding strength of tRNA transcripts for EcTrmL [Zhou 2015]; S-adenosyl-L-methionine + cytidine34 in tRNALeuCAA -> S-adenosyl-L-homocysteine + 2'-O-methylcytidine34 in tRNALeuCAA (diverse mutant variants of tRNALeuCAA, overview) [Zhou 2015]; the C/U34m modification occurs in leucine tRNACmAA and tRNAcmnm5UmAA. Both of these leucine tRNA isoacceptors recognize UUA-Leu and UUG-Leu codons, and also carry the i6A37 tRNA modification that assists in the optimal decoding of the Leu codons during rpoS translation [Aubee 2017]
Cofactors in Escherichia coli: no requirement of other protein cofactors [Armengod 2012]; S-adenosyl-L-methionine [Armengod 2012, Zhou 2015, Aubee 2017]; S-adenosyl-L-methionine (analysis of the structure of the cofactor binding pocket) [Liu 2013]
Metals and ions in Escherichia coli: Mg2+ (required) [Liu 2013]
KM in Escherichia coli: steady-state kinetic parameters of EcTrmL with modified tRNALeu substrates [Liu 2013]; 0.00182-0.00537 mM for cytidine34 in tRNALeuCAA (wild-type tRNALeuCAA and diverse mutants thereof, pH 7.5, 37°C) [Zhou 2015]
kcat in Escherichia coli: 0.0073-0.2 s-1 for cytidine34 in tRNALeuCAA (wild-type tRNALeuCAA and diverse mutants thereof, pH 7.5, 37°C) [Zhou 2015]
Function in Escherichia coli: malfunction (inactivation of yibK leads to loss of 2'-O-methylation at position 34 in both tRNALeu(CmAA) and tRNALeu(cmnm5UmAA). Loss of YibK methylation reduces the efficiency of codonwobble base interaction. Inactivation of yibK has no detectable effect on steady-state growth rate, although a distinct disadvantage is noted in multiple-round, mixed-population growth experiments, suggesting that the ability to recover from the stationary phase is impaired. Methylation is restored in vivo by complementing with a recombinant copy of yibK) [Benitez-Paez 2010]; evolution (TrmL is a representative protein of SPOUTenzymes, a class of S-adenosyl-L-methionine-dependent methyltransferases that exhibit an unusual fold with a very deep topological knot. TrmL is one of the smallest alpha/beta-knot proteins) [Armengod 2012]; metabolism (modifications at the wobble uridine, U34, of tRNAs reading two degenerate codons ending in purine are complex and result from the activity of two multi-enzyme pathways, the IscSeMnmA and MnmEG pathways, which independently work on positions 2 and 5 of the U34 pyrimidine ring, respectively, and from a third single-step pathway, controlled by TrmL, i.e. YibK, that modifies the 2'-hydroxyl group of the ribose. TrmL occurs as a late step in the maturation of the tRNALeu isoacceptors) [Armengod 2012]; evolution (TrmL is a member of the SPOUT superfamily. TrmH, TrmJ and TrmL belong to the SpoU family, and TrmD belongs to the TrmD family. Unlike other transfer RNAs (tRNA)-modifying enzymes from the SPOUT methyltransferase superfamily, the tRNA (Um34/Cm34) methyltransferase TrmL lacks the usual extension domain for tRNA binding and consists only of a SPOUT domain. Domain architectures of SPOUT tRNA MTases and the sequence alignment of TrmLs, overview. TrmL enzymes are widely distributed throughout the bacterial kingdom) [Liu 2013]; the enzyme TrmL functions as a homodimer by using the conserved C-terminal half of the SPOUT domain for catalysis, whereas residues from the less-conserved N-terminal half of the other subunit participate in tRNA recognition. Analysis of the structure of the active site. EcTrmL dimer formation is essential for tRNA recognition. The residue Y142 is critical for maintaining the dimeric form of EcTrmL, which is consistent with its central position at the interface [Liu 2013]; evolution (the enzyme belongs to the SPOUT tRNA MTase superfamily) [Zhou 2015]; TrmL-catalyzed 2'-O-methylation requires its homodimerization. TrmL exhibits a fine-tuned tRNA substrate recognition mechanism. The variable arm of tRNA is not a recognition element for EcTrmL. The anticodon stem of tRNA does not contain recognition elements for EcTrmL [Zhou 2015]
Function in Escherichia coli: physiological function (TrmL is the prokaryotic methyltransferase that catalyzes the transfer of the methyl group from S-adenosyl-L-methionine to the wobble base of tRNALeuCAA and tRNALeuUAA isoacceptors. This Cm34/Um34 modification affects codon-anticodon interactions and is essential for translational fidelity) [Zhou 2015]; malfunction (the defect in RpoS translation in the absence of i6A37 prenyl transferase (MiaA) is due to the inability to add the C/U34m modification to UUX-Leu tRNAs) [Aubee 2017]; metabolism (role of several tRNA modifications on rpoS or hfq expression: 2'-O-methylation of cytidine or uridine, at the wobble position (C/Um), 2-thiouridine at the wobble position (s2U), as well as isopentenyl adenosine 37(i6A37), overview) [Aubee 2017]; physiological function (the addition of the 2'-O-methylcytidine/uridine 34 (C/U34m) tRNA modification by tRNA (cytidine/uridine-2'O)-ribose methyltransferase L (TrmL) in Escherichia coli requires the presence of the N6-isopentenyl adenosine 37 (i6A37). The C/U34m and s2U34 tRNA modifications are necessary for full proper rpoS translation. Gene trmL is necessary for leucine decoding during RpoS expression. The mechanism of action of the i6A37 tRNA modification on RpoS expression is, at least in part, promotion of efficient UUX-leucine decoding. Possibly the TrmL-catalyzed C/U34m tRNA modification is dispensable for hfq translation, while the MiaA catalyzed i6A37 is necessary for efficient hfq translation) [Aubee 2017]
Variants in Escherichia coli: K42E (site-directed mutagenesis, inactive mutant) [Liu 2013]; K81E (site-directed mutagenesis, the mutant shows highly reduced activity compared to the wild-type enzyme) [Liu 2013]; construction of gene trmL deletion mutants [Liu 2013]; R104E (site-directed mutagenesis, the mutant shows highly reduced activity compared to the wild-type enzyme) [Liu 2013]; R129E (site-directed mutagenesis, inactive mutant) [Liu 2013]; R20E (site-directed mutagenesis, inactive mutant) [Liu 2013]; R28E (site-directed mutagenesis, the mutant shows slightly increased activity compared to the wild-type enzyme) [Liu 2013]; R43E (site-directed mutagenesis, inactive mutant) [Liu 2013]; R45E (site-directed mutagenesis, inactive mutant) [Liu 2013]; R46E (site-directed mutagenesis, inactive mutant) [Liu 2013]; R59E (site-directed mutagenesis, inactive mutant) [Liu 2013]; R64E (site-directed mutagenesis, the mutant shows reduced activity compared to the wild-type enzyme) [Liu 2013]; R74E (site-directed mutagenesis, the mutant shows reduced activity compared to the wild-type enzyme) [Liu 2013]; Y142A (site-directed mutagenesis, the mutant is a monomer in contrast to the wild-type enzyme. Mutant Y142A fails to form a complex with tRNA) [Liu 2013]; generation of trmL+ and trmL- PBAD-rpoS990-lacZ translational fusions (in rssB- backgrounds) cells, executed for PBAD-rpoS990-lacZ translational fusions with rpoS UUA-Leu CUX-Leu mutations (leu*1)-strains KMT36002 and KMT36010, for rpoS UUG-Leu to CUX-leu mutation (leu*2)-strains KMT37002 and KMT37010, and for rpoS with both UUA-Leu to CUX-Leu and UUG-Leu to CUX-Leu mutations (leu*3)-strains KMT33001 and KMT33013, overview. Comparison of expression of PBAD-rpoS990-lacZ translational fusions carrying wild-type UUX leucine codons with derivatives in which UUX codons are changed to CUX codons, in the presence and absence of TrmL or TusA. The absence of these proteins, and therefore presumably the modifications they catalyze, both abolish PBAD-rpoS990-lacZ translation activity. UUX-Leu to CUX-Leu codon mutations in rpoS suppress the trmL requirement for PBAD-rpoS990-lacZ expression [Aubee 2017]
Subunits in Escherichia coli: dimer (2 * 17726, calulated from sequence) [Benitez-Paez 2010]; x * 17700, TrmL [Armengod 2012]; homodimer (2 * 19800, SDS-PAGE and gel filtration, the overall structure of an EcTrmL monomer subunit is composed of six beta-strands and six alpha-helices, in the order beta1-alpha1-beta2-alpha2-alpha3-beta3-alpha4-beta4-beta5-alpha5-beta6-alpha6. EcTrmL dimer formation is essential for tRNA recognition. The residue Y142 is critical for maintaining the dimeric form of EcTrmL, which is consistent with its central position at the interface) [Liu 2013]; TrmL-catalyzed 2'-O-methylation requires its homodimerization [Zhou 2015]
Molecular weight in Escherichia coli: 17726 Da (2 * 17726, calulated from sequence) [Benitez-Paez 2010]; 36000 Da (gel filtration) [Benitez-Paez 2010]; 17700 Da (x * 17700, TrmL) [Armengod 2012]; 19800 Da (2 * 19800, SDS-PAGE and gel filtration, the overall structure of an EcTrmL monomer subunit is composed of six beta-strands and six alpha-helices, in the order beta1-alpha1-beta2-alpha2-alpha3-beta3-alpha4-beta4-beta5-alpha5-beta6-alpha6. EcTrmL dimer formation is essential for tRNA recognition. The residue Y142 is critical for maintaining the dimeric form of EcTrmL, which is consistent with its central position at the interface) [Liu 2013]
pH optimum in Escherichia coli: 7.5 (assay at) [Benitez-Paez 2010, Zhou 2015]; 8 (assay at) [Liu 2013]
Temperature optimum in Escherichia coli: 37 °C (assay at) [Benitez-Paez 2010, Liu 2013, Zhou 2015]
Crystal structure in Escherichia coli: purified enzyme TrmL in apoform and in complex with S-adenosyl-homocysteine, X-ray diffraction structure determination and analysis at 2.0 A resolution, molecular replacement using the structure of Haemophilus influenzae Yibk, PDB ID 1J85 as starting search model, modeling [Liu 2013]
Cloning in Escherichia coli: gene trmL, recombinant expression of His-tagged wild-type and mutant enzymes in Escherichia coli strain BL21(DE3) [Liu 2013]; gene rmL, recombinant expression of wild-type and mutant enzymes [Zhou 2015]
Purification in Escherichia coli: recombinant His-YibK protein [Benitez-Paez 2010]; recombinant His-tagged wild-type and mutant enzymes from Escherichia coli strain BL21(DE3) by nickel affinity chromatography and gel filtration [Liu 2013]
Names used in Escherichia coli: methyltransferase yibK [Benitez-Paez 2010]; Trml [Benitez-Paez 2010, Armengod 2012, Liu 2013, Zhou 2015, Aubee 2017]; tRNA (cytidine34/5-carboxymethylaminomethyluridine34'-O)-methyltransferase [Benitez-Paez 2010]; tRNA methyltransferase L [Benitez-Paez 2010]; YibK [Benitez-Paez 2010, Armengod 2012]; tRNA (Um34/Cm34) methyltransferase [Liu 2013]; C/U34 2-O-methyltransferase [Zhou 2015]; tRNA (cytidine/uridine-2'O)-ribose methyltransferase L [Aubee 2017]

Protein in Escherichia coli MT102: gene trmL [Liu 2013]
Substrates and products in Escherichia coli MT102: the enzyme TrmL can independently catalyze the methyl transfer from S-adenosyl-L-methionine to tRNALeuCAA and tRNALeuUAA isoacceptors without the involvement of other tRNA-binding proteins. EcTrmL alone can efficiently methylate both tRNALeuCAA and tRNALeuUAA isoacceptors by using in vivo-purified tRNA substrates with certain modifications, but not unmodified tRNALeu [Liu 2013]; S-adenosyl-L-methionine + cytidine34 in tRNALeuCAA -> S-adenosyl-L-homocysteine + 2'-O-methylcytidine34 in tRNALeuCAA [Liu 2013]; S-adenosyl-L-methionine + cytidine34 in tRNALeuUAA -> S-adenosyl-L-homocysteine + 2'-O-methylcytidine34 in tRNALeuUAA [Liu 2013]

References:
[Benitez-Paez 2010] Benitez-Paez, A.; Villarroya, M.; Douthwaite, S.; Gabaldon, T.; Armengod, M.E. YibK is the 2'-O-methyltransferase TrmL that modifies the wobble nucleotide in Escherichia coli tRNA(Leu) isoacceptors (2010), RNA, 16, 2131-2143.
[Armengod 2012] Armengod, M.E.; Moukadiri, I.; Prado, S.; Ruiz-Partida, R.; Benitez-Paez, A.; Villarroya, M.; Lomas, R.; Garzon, M.J.; Martinez-Zamora, A.; Meseguer, S.; Navarro-Gonzalez, C. Enzymology of tRNA modification in the bacterial MnmEG pathway (2012), Biochimie, 94, 1510-1520.
[Liu 2013] Liu, R.J.; Zhou, M.; Fang, Z.P.; Wang, M.; Zhou, X.L.; Wang, E.D. The tRNA recognition mechanism of the minimalist SPOUT methyltransferase, TrmL (2013), Nucleic Acids Res., 41, 7828-7842.
[Zhou 2015] Zhou, M.; Long, T.; Fang, Z.P.; Zhou, X.L.; Liu, R.J.; Wang, E.D. Identification of determinants for tRNA substrate recognition by Escherichia coli C/U34 2-O-methyltransferase (2015), RNA Biol., 12, 900-911.
[Aubee 2017] Aubee, J.I.; Olu, M.; Thompson, K.M. TrmL and TusA are necessary for rpoS and MiaA is required for hfq expression in Escherichia coli (2017), Biomolecules, 7, 39 .